EC 3.1.1.45: carboxymethylenebutenolidase (BRENDA) (part 2 of 3)

kcat:
- 0.18 s-1 for Z-dienelactone (mutant C123S, pH 7.0, 24°C); Pseudomonas sp. [Walker 2000]
- 0.24 s-1 for Alpha-naphthyl acetate (E36D,C123S,A134S,S208G,A229V,K234R mutant enzyme, pH 7.0); Escherichia coli [Kim 2005]
- 0.24 s-1 for p-nitrophenyl acetate (E36D,C123S mutant enzyme, pH 7.0); Escherichia coli [Kim 2005]
- 0.57 s-1 for 4-nitrophenyl acetate (mutant Q35H/F38L/C123S/Y137C/Y145C/E199G/S208G/G211D, pH 7.5, 25°C); Pseudomonas knackmussii [Porter 2015]
- 0.58 s-1 for 4-nitrophenyl acetate (mutant Q35H/F38L/C123S/Y145C/N154D/E199G/S208G/G211D, pH 7.5, 25°C); Pseudomonas knackmussii [Porter 2015]
- 0.58 s-1 for 4-nitrophenyl acetate (mutant Q35H/F38L/Q110L/C123S/Y145C/N154D/E199G/S208G/G211D, pH 7.5, 25°C); Pseudomonas knackmussii [Porter 2015]
- 0.59 s-1 for 4-nitrophenyl acetate (mutant Q35H/F38L/C123S/Y145C/E199G/S208G/G211D, pH 7.5, 25°C); Pseudomonas knackmussii [Porter 2015]
- 0.6 s-1 for 4-nitrophenyl acetate (mutant Q35H/F38L/Q110L/C123S/Y145C/E199G/S208G/G211D, pH 7.5, 25°C); Pseudomonas knackmussii [Porter 2015]
- 0.61 s-1 for 4-nitrophenyl acetate (mutant Q35H/F38L/Q110L/C123S/Y137C/Y145C/N154D/E199G/S208G/G211D, pH 7.5, 25°C); Pseudomonas knackmussii [Porter 2015]
- 0.63 s-1 for E-dienelactone (mutant C123S, pH 7.0, 24°C); Pseudomonas sp. [Walker 2000]
- 1.6 s-1 for Alpha-naphthyl acetate (E36D,C123S mutant enzyme, pH 7.0); Escherichia coli [Kim 2005]
- 107.7 s-1 for p-nitrophenyl acetate (C123S mutant enzyme, pH 7.0); Escherichia coli [Kim 2005]
- 120 s-1 for Alpha-naphthyl acetate (C123S mutant enzyme, pH 7.0); Escherichia coli [Kim 2005]
- 123 s-1 for p-nitrophenyl acetate (E36D,R105H,C123S,G211D,K234N mutant enzyme, pH 7.0); Escherichia coli [Kim 2005]
- 126.8 s-1 for p-nitrophenyl acetate (E36D,C123S,A134S,S208G,A229V,K234R mutant enzyme, pH 7.0); Escherichia coli [Kim 2005]
- 138 s-1 for p-nitrophenyl acetate (E36D,C123S,A134S,S208G,A229V,K234R mutant enzyme, pH 7.0); Escherichia coli [Kim 2005]
- 14 s-1 for E-dienelactone (wild-type enzyme, pH 7.0, 24°C); Pseudomonas sp. [Walker 2000]
- 15 s-1 for trans-4-Carboxymethylenebut-2-en-4-olide (C60S DLH); Pseudomonas knackmussii [Pathak 1991]
- 15.4 s-1 for cis-4-carboxymethylenebut-2-en-4-olide; Rhodococcus opacus [Maltseva 1994]
- 15100 s-1 for trans-dienelactone (recombinant protein); Pseudomonas reinekei [Camara 2008]
- 1630 s-1 for 4-fluoromuconolactone (pH 7.5, 25°C); Pseudomonas sp. [Nikodem 2003]
- 1633 s-1 for 4-fluoromuconolactone (pH 7.5, 25°C); Pseudomonas sp. [Nikodem 2003]
- 19 s-1 for Z-dienelactone (wild-type enzyme, pH 7.0, 24°C); Pseudomonas sp. [Walker 2000]
- 19.8 s-1 for cis-4-carboxymethylenebut-2-chloro-2-en-4-olide; Rhodococcus opacus [Maltseva 1994]
- 2.05 s-1 for Alpha-naphthyl acetate (E36D,R105H,C123S,G211D,K234N mutant enzyme, pH 7.0); Escherichia coli [Kim 2005]
- 2.08 s-1 for protoanemonin; Pseudomonas knackmussii [Bruckmann 1998]
- 2.67 s-1 for trans-4-Carboxymethylenebut-2-en-4-olide (C123S DLH); Pseudomonas knackmussii [Pathak 1991]
- 2.9 s-1 for p-nitrophenyl acetate (C123S mutant enzyme, pH 7.0); Escherichia coli [Kim 2005]
- 260 s-1 for cis-4-carboxymethylenebut-2-en-4-olide; Pseudomonas knackmussii [Bruckmann 1998]
- 2650 s-1 for trans-dienelactone (pH 7.5, 25°C); Pseudomonas sp. [Nikodem 2003]
- 30 s-1 for 4-carboxymethylenebut-2-en-4-olide; Pseudomonas knackmussii [Ngai 1987]
- 4.95 s-1 for cis-4-carboxymethylenebut-2-methyl-2-en-4-olide; Rhodococcus opacus [Maltseva 1994]
- 6.08 s-1 for E-dienelactone (mutant C123S, pH 7.0, 24°C); Pseudomonas sp. [Walker 2000]
- 63.4 s-1 for Alpha-naphthyl acetate (C123S mutant enzyme, pH 7.0); Escherichia coli [Kim 2005]
- 71.2 s-1 for Alpha-naphthyl acetate (E36D,C123S mutant enzyme, pH 7.0); Escherichia coli [Kim 2005]
- 817 s-1 for cis-4-carboxymethylenebut-2-en-4-olide; Burkholderia cepacia [Schlömann 1993]
- 86.2 s-1 for Alpha-naphthyl acetate (E36D,R105H,C123S,G211D,K234N mutant enzyme, pH 7.0); Escherichia coli [Kim 2005]
- 9.17 s-1 for trans-4-Carboxymethylenebut-2-en-4-olide; Pseudomonas knackmussii [Pathak 1991]
- 9409 s-1 for trans-dienelactone (pH 5.0, 60°C); Saccharolobus solfataricus [Park 2010]
- 97.9 s-1 for p-nitrophenyl acetate (E36D,C123S mutant enzyme, pH 7.0); Escherichia coli [Kim 2005]
- 98.1 s-1 for Alpha-naphthyl acetate (E36D,C123S,A134S,S208G,A229V,K234R mutant enzyme, pH 7.0); Escherichia coli [Kim 2005]

kcat/KM:
- 0.0925 mM-1 s-1 for trans-dienelactone (pH 5.0, 60°C); Saccharolobus solfataricus [Park 2010]
- 43 mM-1 s-1 for 4-nitrophenyl acetate (mutant Q35H/F38L/C123S/Y137C/Y145C/E199G/S208G/G211D, pH 7.5, 25°C); Pseudomonas knackmussii [Porter 2015]
- 43 mM-1 s-1 for 4-nitrophenyl acetate (mutant Q35H/F38L/Q110L/C123S/Y145C/E199G/S208G/G211D, pH 7.5, 25°C); Pseudomonas knackmussii [Porter 2015]
- 44 mM-1 s-1 for 4-nitrophenyl acetate (mutant Q35H/F38L/Q110L/C123S/Y145C/N154D/E199G/S208G/G211D, pH 7.5, 25°C); Pseudomonas knackmussii [Porter 2015]
- 45 mM-1 s-1 for 4-nitrophenyl acetate (mutant Q35H/F38L/Q110L/C123S/Y137C/Y145C/N154D/E199G/S208G/G211D, pH 7.5, 25°C); Pseudomonas knackmussii [Porter 2015]
- 46 mM-1 s-1 for 4-nitrophenyl acetate (mutant Q35H/F38L/C123S/Y145C/E199G/S208G/G211D, pH 7.5, 25°C); Pseudomonas knackmussii [Porter 2015]
- 49 mM-1 s-1 for 4-nitrophenyl acetate (mutant Q35H/F38L/C123S/Y145C/N154D/E199G/S208G/G211D, pH 7.5, 25°C); Pseudomonas knackmussii [Porter 2015]

Specific activity:
- 0.01 µmol/min/mg (after growth with benzoate, substrate trans-4-carboxymethylenebut-2-en-4-olide); Alcaligenes sp. [Schlömann 1990]
- 0.02 µmol/min/mg (substrate trans-dienelactone, crude enzyme extract of cells induced by 4-chlorobenzenesulfonic acid); Pseudomonas aeruginosa [Blasco 2008]
- 0.021 µmol/min/mg (Alcaligenes eutrophus 335 after growth with 4-hydroxy-benzoate, substrate trans-4-carboxymethylenebut-2-en-4-olide); Cupriavidus necator [Schlömann 1990]
- 0.025 µmol/min/mg (Alcaligenes eutrophus 335 after growth with benzoate, substrate trans-4-carboxymethylenebut-2-en-4-olide); Cupriavidus necator [Schlömann 1990]
- 0.031 µmol/min/mg (Alcaligenes eutrophus 335 after growth with succinate, substrate trans-4-carboxymethylenebut-2-en-4-olide); Cupriavidus necator [Schlömann 1990]
- 0.047 µmol/min/mg (after growth with succinate, substrate trans-4-carboxymethylenebut-2-en-4-olide); Alcaligenes sp. [Schlömann 1990]
- 0.055 µmol/min/mg (after growth with 4-fluorobenzoate, substrate trans-4-carboxymethylenebut-2-en-4-olide); Alcaligenes sp. [Schlömann 1990]
- 0.065 µmol/min/mg (after growth with 4-fluorobenzoate, substrate cis-4-carboxymethylenebut-2-en-4-olide); Burkholderia cepacia [Schlömann 1990]
- 0.18 µmol/min/mg (Alcaligenes eutrophus JMP222 after growth with 4-fluorobenzoate, substrate trans-4-carboxymethylenebut-2-en-4-olide); Cupriavidus necator [Schlömann 1990]
- 0.29 µmol/min/mg (Alcaligenes eutrophus JMP134 after growth with 4-fluorobenzoate, substrate cis-4-carboxymethylenebut-2-en-4-olide); Cupriavidus necator [Schlömann 1990]
- 0.53 µmol/min/mg (Alcaligenes eutrophus JMP134 after growth with 4-fluorobenzoate, substrate trans-4-carboxymethylenebut-2-en-4-olide); Cupriavidus necator [Schlömann 1990]
- 0.58 µmol/min/mg (substrate protoanemonin); Pseudomonas knackmussii [Bruckmann 1998]
- 0.61 µmol/min/mg (crude enzyme extract from wild-type strain Ralstonia eutropha JMP134); Cupriavidus necator [Perez-Pantoja 2000]
- 1.4 µmol/min/mg (Alcaligenes eutrophus JMP134 after growth with 2,4-dichlorophenoxy-acetate, substrate cis-4-carboxymethylenebut-2-en-4-olide); Cupriavidus necator [Schlömann 1990]
- 1.96 µmol/min/mg (crude enzyme extract from recombinant strain Ralstonia eutropha JMP222); Cupriavidus necator [Perez-Pantoja 2000]
- 190 µmol/min/mg (purified enzyme, substrate 4-fluoromuconolactone); Pseudomonas sp. [Nikodem 2003]
- 2 µmol/min/mg (Alcaligenes eutrophus JMP134 after growth with 2,4-dichlorophenoxy-acetate, substrate trans-4-carboxymethylenebut-2-en-4-olide); Cupriavidus necator [Schlömann 1990]
- 205.5 µmol/min/mg; Pseudomonas knackmussii [Schmidt 1980]
- 217 µmol/min/mg; Burkholderia cepacia [Schlömann 1993]
- 29 µmol/min/mg (strep-tagged protein, contains 1.9 mol of Zn2+, less than 0.1 mol of Mn2+, and 1.1 mol Ni2+ per mol of subunit); Pseudomonas reinekei [Camara 2008]
- 29.7 µmol/min/mg; Rhodococcus opacus [Eulberg 1998]
- 30.3 µmol/min/mg; Rhodococcus opacus [Maltseva 1994]
- 34 µmol/min/mg (recombinant protein, contains 2.3 mol Zn2+, 0.8 mol Mn2+, and less than 0.1 mol Ni2+ per mol of subunit); Pseudomonas reinekei [Camara 2008]
- 4.6 µmol/min/mg (Alcaligenes eutrophus 335 after growth with 4-fluorobenzoate, substrate trans-4-carboxymethylenebut-2-en-4-olide); Cupriavidus necator [Schlömann 1990]
- 58.8 µmol/min/mg (substrate cis-4-carboxymethylenebut-2-en-4-olide); Pseudomonas knackmussii [Bruckmann 1998]
- 65 µmol/min/mg; Pseudomonas knackmussii [Ngai 1987]
- 65 µmol/min/mg (wild-type, contains 2.4 mol Zn2+, 2.0 mol Mn2+, and 1.1 mol Ni2+ per mol of subunit); Pseudomonas reinekei [Camara 2008]
- 710 µmol/min/mg (purified enzyme, substrate trans-dienelactone); Pseudomonas sp. [Nikodem 2003]
- 990 µmol/min/mg (wild-type enzyme, substrate trans-dienelactone, pH 5.0, 60°C); Saccharolobus solfataricus [Park 2010]

Function:
- physiological function (the carboxymethylenebutenolidase homologue is the enzyme responsible for bioactivation of olmesartan medoxomil, prodrug-type angiotensin II type 1 receptor blocker, and also of other prodrug-type angiotensin II type 1 receptor blockers, candesartan cilexetil and azilsartan medoxomil); Mus musculus [Ishizuka 2013b]
- physiological function (the carboxymethylenebutenolidase homologue is the enzyme responsible in humans for bioactivation of olmesartan medoxomil, prodrug-type angiotensin II type 1 receptor blocker, and also of other prodrug-type angiotensin II type 1 receptor blockers, candesartan cilexetil and azilsartan medoxomil); Macaca fascicularis, Homo sapiens, Rattus norvegicus, Canis lupus familiaris [Ishizuka 2013b]
- physiological function (the hydrolysis of dienelactone plays a key role for the microbial degradation of chloroaromatics via chlorocatechols); Saccharolobus solfataricus [Park 2010]
- physiological function the carboxymethylenebutenolidase homologue is the enzyme responsible in humans for bioactivation of olmesartan medoxomil, prodrug-type angiotensin II type 1 receptor blocker; Homo sapiens [Ishizuka 2013a]

Localisation:
- cytosol; Pseudomonas knackmussii, Homo sapiens, Macaca fascicularis, Mus musculus, Rattus norvegicus, Canis lupus familiaris [Ngai 1987, Ishizuka 2013a, Ishizuka 2013b]
- microsome; Homo sapiens, Macaca fascicularis, Mus musculus, Rattus norvegicus, Canis lupus familiaris [Ishizuka 2013a, Ishizuka 2013b]

Source tissue:
- brain (transcript detected by RT-PCR); Homo sapiens [Ishizuka 2010]
- colon; Homo sapiens [Ishizuka 2013a]
- colon (transcript detected by RT-PCR, high expression); Homo sapiens [Ishizuka 2010]
- duodenum high enzyme activity; Homo sapiens [Ishizuka 2013a]
- heart (transcript detected by RT-PCR); Homo sapiens [Ishizuka 2010]
- intestine; Macaca fascicularis, Homo sapiens, Mus musculus, Rattus norvegicus, Canis lupus familiaris [Ishizuka 2013b]
- intestine (detected by Western blot analysis); Homo sapiens [Ishizuka 2010]
- intestine Tthe protein and activity are highly distributed in the proximal region (duodenum and jejunum) and decrease to the distal region of the intestine, high 16fold interindividual variability in both the protein and activity in the intestinal segments from the duodenum to colon. The interindividual variability in the duodenum and jejunum was relatively small, i.e. 3.0fold and 2.4fold, respectively; Homo sapiens [Ishizuka 2013a]
- jejunum high enzyme activity; Homo sapiens [Ishizuka 2013a]
- kidney; Homo sapiens, Mus musculus, Rattus norvegicus, Canis lupus familiaris [Ishizuka 2013b]
- kidney (high enzyme activity); Macaca fascicularis [Ishizuka 2013b]
- kidney (transcript detected by RT-PCR, very high expression); Homo sapiens [Ishizuka 2010]
- liver; Homo sapiens, Mus musculus, Rattus norvegicus, Canis lupus familiaris [Ishizuka 2013a, Ishizuka 2013b]
- liver (detected by Western blot analysis); Homo sapiens [Ishizuka 2010]
- liver (very high enzyme activity); Macaca fascicularis [Ishizuka 2013b]
- lung; Macaca fascicularis, Homo sapiens, Mus musculus, Rattus norvegicus [Ishizuka 2013b]
- lung (low enzyme level in the cytosol); Canis lupus familiaris [Ishizuka 2013b]
- lung (transcript detected by RT-PCR); Homo sapiens [Ishizuka 2010]
- placenta (transcript detected by RT-PCR); Homo sapiens [Ishizuka 2010]
- prostate (transcript detected by RT-PCR); Homo sapiens [Ishizuka 2010]
- skeletal muscle (transcript detected by RT-PCR); Homo sapiens [Ishizuka 2010]
- spinal cord (transcript detected by RT-PCR); Homo sapiens [Ishizuka 2010]
- spleen (transcript detected by RT-PCR); Homo sapiens [Ishizuka 2010]
- stomach (transcript detected by RT-PCR); Homo sapiens [Ishizuka 2010]
- testis (transcript detected by RT-PCR); Homo sapiens [Ishizuka 2010]
- thymus (transcript detected by RT-PCR); Homo sapiens [Ishizuka 2010]
- trachea (transcript detected by RT-PCR); Homo sapiens [Ishizuka 2010]
- uterus (transcript detected by RT-PCR); Homo sapiens [Ishizuka 2010]

Variants:
- the surface mutations Q110L, Y137C and N154D do not influence the kinetic properties. Mutations Q110L and N154D have stabilizing effects, the Y137C mutation alone is destabilizing. The three mutations together increase the melting temperature by 3.4 degrees; Pseudomonas knackmussii [Porter 2015]
- to evaluate the metal dependence of trans-DLH, a strep-tagged protein is purified; Pseudomonas reinekei [Camara 2008]
- A150T site-directed mutagenesis, the mutant shows slightly higher Vmax with olmesartan medoxomil compared to the wild-type enzyme; Homo sapiens [Ishizuka 2013a]
- C123A (inactive); Pseudomonas knackmussii [Pathak 1991]
- C123S; Pseudomonas knackmussii [Cheah 1993b]
- C123S (100% activity towards alpha-naphthyl acetate compared with the wild type enzyme); Escherichia coli [Kim 2005]
- C123S (burst kinetics with p-nitrophenyl acetate, 10% as active as DLH); Pseudomonas knackmussii [Pathak 1991]
- C123S (maximal activity 20% that of the wild type protein); Pseudomonas knackmussii [Cheah 1993a, Beveridge 1995]
- C123S (site-directed mutagenesis, mutation of the active site cysteine to a serine, giving a catalytic triad found in serine proteases, completely changes the catalytic activity to a dienelactone isomerase); Pseudomonas sp. [Walker 2000]
- C123S/R206A (65% activity towards alpha-naphthyl acetate compared with the wild type enzyme); Escherichia coli [Kim 2005]
- C132A (mutant shows a drastic reduction of the olmesartan medoxomil-hydrolyzing activity); Homo sapiens [Ishizuka 2010]
- C132A (mutant shows a low activity, 30% of wild-type); Homo sapiens [Ishizuka 2010]
- C151S (site-directed mutagenesis, almost inactive mutant); Saccharolobus solfataricus [Park 2010]
- C60S (no reduction in activity); Pseudomonas knackmussii [Pathak 1991, Pathak 1988]
- D107A (mutation of a residue in the putative metal-binding site of trans-DLH results in a drastic decrease in activity); Pseudomonas reinekei [Marin 2009]
- D107A/H111A (mutation of a residue in the putative metal-binding site of trans-DLH results in a drastic decrease in activity); Pseudomonas reinekei [Marin 2009]
- D171N (no detectable activity); Pseudomonas knackmussii [Cheah 1993a]
- D198N (site-directed mutagenesis, almost inactive mutant); Saccharolobus solfataricus [Park 2010]
- E294A (mutation of a residue in the putative metal-binding site of trans-DLH results in a drastic decrease in activity); Pseudomonas reinekei [Marin 2009]
- E36A (no detectable activity); Pseudomonas knackmussii [Cheah 1993a]
- E36A/C123S (no activity activity towards alpha-naphthyl acetate); Escherichia coli [Kim 2005]
- E36D (104% activity towards alpha-naphthyl acetate compared with the wild type enzyme); Escherichia coli [Kim 2005]
- E36D/C123S (183% activity towards alpha-naphthyl acetate compared with the wild type enzyme); Escherichia coli [Kim 2005]
- E36D/C123S/A134S/S208G/A229V/K234R (256% activity towards alpha-naphthyl acetate compared with the wild type enzyme); Escherichia coli [Kim 2005]
- E36D/C123S/A134T/A229V (164% activity towards alpha-naphthyl acetate compared with the wild type enzyme); Escherichia coli [Kim 2005]
- E36D/C123S/A205D (217% activity towards alpha-naphthyl acetate compared with the wild type enzyme); Escherichia coli [Kim 2005]
- E36D/C123S/A205D/A229V (222% activity towards alpha-naphthyl acetate compared with the wild type enzyme); Escherichia coli [Kim 2005]
- E36D/C123S/A205D/A229V (224% activity towards alpha-naphthyl acetate compared with the wild type enzyme); Escherichia coli [Kim 2005]
- E36D/C123S/A205D/A229V (230% activity towards alpha-naphthyl acetate compared with the wild type enzyme); Escherichia coli [Kim 2005]
- E36D/C123S/A229V (187% activity towards alpha-naphthyl acetate compared with the wild type enzyme); Escherichia coli [Kim 2005]
- E36D/C123S/F173A (no activity activity towards alpha-naphthyl acetate); Escherichia coli [Kim 2005]
- E36D/C123S/G211D/A229V (172% activity towards alpha-naphthyl acetate compared with the wild type enzyme); Escherichia coli [Kim 2005]
- E36D/C123S/G211D/K234N (205% activity towards alpha-naphthyl acetate compared with the wild type enzyme); Escherichia coli [Kim 2005]
- E36D/C123S/R206T/A229V (122% activity towards alpha-naphthyl acetate compared with the wild type enzyme); Escherichia coli [Kim 2005]
- E36D/R105H/C123S/G211D/K234N (233% activity towards alpha-naphthyl acetate compared with the wild type enzyme); Escherichia coli [Kim 2005]
- E36D/R45Q/C123S (172% activity towards alpha-naphthyl acetate compared with the wild type enzyme); Escherichia coli [Kim 2005]
- E36D/R45Q/C123S/A205D/A229V (148% activity towards alpha-naphthyl acetate compared with the wild type enzyme); Escherichia coli [Kim 2005]
- E36D/R81A/C123S/R206A (114% activity towards alpha-naphthyl acetate compared with the wild type enzyme); Escherichia coli [Kim 2005]
- E36N/C123S (140% activity towards alpha-naphthyl acetate compared with the wild type enzyme); Escherichia coli [Kim 2005]
- H111A (mutation of a residue in the putative metal-binding site of trans-DLH results in a drastic decrease in activity); Pseudomonas reinekei [Marin 2009]
- H229N (site-directed mutagenesis, almost inactive mutant); Saccharolobus solfataricus [Park 2010]
- H281A (mutation of a residue in the putative metal-binding site of trans-DLH results in a drastic decrease in activity); Pseudomonas reinekei [Marin 2009]
- Q105A (mutation of a residue in the putative metal-binding site of trans-DLH results in a drastic decrease in activity); Pseudomonas reinekei [Marin 2009]
- Q35H/F38L/C123S/Y137C/Y145C/E199G/S208G/G211D (mutations do not influence the kinetic properties); Pseudomonas knackmussii [Porter 2015]
- Q35H/F38L/C123S/Y145C/E199G/S208G/G211D (mutations do not influence the kinetic properties); Pseudomonas knackmussii [Porter 2015]
- Q35H/F38L/C123S/Y145C/N154D/E199G/S208G/G211D (mutations do not influence the kinetic properties); Pseudomonas knackmussii [Porter 2015]
- Q35H/F38L/Q110L/C123S/Y137C/Y145C/N154D/E199G/S208G/G211D (mutations do not influence the kinetic properties); Pseudomonas knackmussii [Porter 2015]
- Q35H/F38L/Q110L/C123S/Y145C/E199G/S208G/G211D (mutations do not influence the kinetic properties); Pseudomonas knackmussii [Porter 2015]
- Q35H/F38L/Q110L/C123S/Y145C/N154D/E199G/S208G/G211D (mutations do not influence the kinetic properties); Pseudomonas knackmussii [Porter 2015]
- S102A (site-directed mutagenesis, the mutant is 3-5fold less active than the wild-type enzyme); Saccharolobus solfataricus [Park 2010]
- S103A (site-directed mutagenesis, 20% reduced activity compared to the wild-type enzyme); Saccharolobus solfataricus [Park 2010]
- S120A (site-directed mutagenesis, the mutant is 3-5fold less active than the wild-type enzyme); Saccharolobus solfataricus [Park 2010]
- S139A (site-directed mutagenesis, the mutant is 3-5fold less active than the wild-type enzyme); Saccharolobus solfataricus [Park 2010]
- S147A (site-directed mutagenesis, 20% reduced activity compared to the wild-type enzyme); Saccharolobus solfataricus [Park 2010]
- S210A (site-directed mutagenesis, the mutant shows similar activity like the wild-type enzyme); Saccharolobus solfataricus [Park 2010]
- Y155C site-directed mutagenesis, the enzyme mutant is caused by a single nucleotide polymorphism rs35489000 and shows 50% reduced olmesartan medoxomil-hydrolase activity, slightly higher Km, and lower Vmax compared to the wild-type protein; Homo sapiens [Ishizuka 2013a]

Subunits:
- dimer (2 * 39000, SDS-PAGE); Pseudomonas sp. [Nikodem 2003]
- monomer; Burkholderia cepacia, Pseudomonas putida [Ollis 1985, Bruckmann 1998, Schlmann 1994]
- monomer (1 * 28000-29000, SDS-PAGE); Pseudomonas knackmussii [Bruckmann 1998]
- monomer (1 * 29000, SDS-PAGE, gel filtration and MALDI TOF mass spectrometry, recombinant enzyme); Saccharolobus solfataricus [Park 2010]
- monomer (1 * 30000, SDS-PAGE); Rhodococcus opacus [Eulberg 1998, Maltseva 1994, Schlmann 1994]
- monomer (1* 28000, SDS-PAGE with mercaptoethanol); Pseudomonas knackmussii [Ngai 1987, Ollis 1985, Frantz 1987]
- monomer (1* 32400, SDS-PAGE); Burkholderia cepacia [Schlömann 1993, Schlmann 1994]
- monomer (AC866, 1 * 28000, SDS-PAGE); Pseudomonas putida [Frantz 1987]
- monomer (alpha,beta protein); Pseudomonas knackmussii [Pathak 1990, Pathak 1991, Cheah 1993a, Cheah 1993b, Beveridge 1995, Pathak 1988, Schlmann 1994]

Molecular weight:
- 25400-25800 Da (Alcaligenes eutrophus JMP134); Cupriavidus necator [Schlmann 1994]
- 25400-25800 Da (Pseudomonas putida AC866); Pseudomonas putida [Schlmann 1994]
- 25400-25800 Da (predicted from DNA sequences); Pseudomonas putida, Cupriavidus necator, Pseudomonas knackmussii [Schlmann 1994]
- 25490 Da (calculated from nucleotide sequence of the clcD gene product); Pseudomonas putida, Pseudomonas knackmussii [Frantz 1987]
- 27300 Da (calculated of the clcD gene product); Rhodococcus opacus [Eulberg 1998]
- 28000 Da (AC866, 1 * 28000, SDS-PAGE); Pseudomonas putida [Frantz 1987]
- 28500 Da (gel filtration and nondenaturing PAGE); Pseudomonas knackmussii [Ngai 1987]
- 29000 Da (SDS-PAGE, gel filtration and MALDI TOF mass spectrometry, recombinant enzyme); Saccharolobus solfataricus [Park 2010]
- 30000 Da (1 * 30000, SDS-PAGE); Rhodococcus opacus [Eulberg 1998]
- 30000 Da (gel filtration); Rhodococcus opacus [Maltseva 1994, Schlmann 1994]
- 36940 Da (calculated molecular weight); Pseudomonas reinekei [Camara 2008]
- 37000 Da (determined by SDS-PAGE); Pseudomonas reinekei [Camara 2008]
- 39000 Da (2 * 39000, SDS-PAGE); Pseudomonas sp. [Nikodem 2003]
- 39000 Da (gel filtration); Burkholderia cepacia [Schlömann 1993, Schlmann 1994]
- 58000 Da (Alcaligenes eutrophus 335 and JMP222, gel filtration); Cupriavidus necator [Schlmann 1994]
- 85000 Da (gel filtration); Pseudomonas sp. [Nikodem 2003]

pH optimum:
- 5; Saccharolobus solfataricus [Park 2010]
- 5.5; Burkholderia cepacia [Schlömann 1993, Schlmann 1994]
- 6 (assay for determination of pH-dependence of the activity); Pseudomonas reinekei [Camara 2008]
- 6.5 (assay at); Cupriavidus necator [Perez-Pantoja 2000]
- 7.4 (assay at); Pseudomonas reinekei, Homo sapiens, Macaca fascicularis, Mus musculus, Rattus norvegicus, Canis lupus familiaris [Marin 2009, Ishizuka 2010, Ishizuka 2013b]
- 7.5; Pseudomonas knackmussii, Cupriavidus necator [Ngai 1987, Schlmann 1994]
- 7.5 (Pseudomonas putida AC866); Pseudomonas putida [Schlmann 1994]
- 7.5 (activity assay); Pseudomonas reinekei [Camara 2008]
- 7.5 (assay at); Pseudomonas sp. [Nikodem 2003]
- 7.8-8; Rhodococcus opacus [Maltseva 1994, Schlmann 1994]
- 8 (assay at); Ralstonia sp. [Pollmann 2002]

pH range:
- 3-9 (assay range); Saccharolobus solfataricus [Park 2010]
- 4.5-8.1; Burkholderia cepacia [Schlömann 1993]
- 5-9; Pseudomonas knackmussii [Ngai 1987]
- 5.5-9; Rhodococcus opacus [Maltseva 1994]

Temperature optimum:
- 20 °C (standard condition); Pseudomonas reinekei [Camara 2008]
- 25 °C (assay at); Pseudomonas sp., Pseudomonas reinekei [Nikodem 2003, Marin 2009]
- 37 assay at; Homo sapiens [Ishizuka 2013a]
- 37 °C (assay at); Homo sapiens, Macaca fascicularis, Mus musculus, Rattus norvegicus, Canis lupus familiaris [Ishizuka 2010, Ishizuka 2013b]
- 50 °C; Rhodococcus opacus [Maltseva 1994]
- 55 °C (assay for determination of temperature-dependence of the activity); Pseudomonas reinekei [Camara 2008]
- 74 °C; Saccharolobus solfataricus [Park 2010]

Temperature range:
- 30-90 °C (assay range); Saccharolobus solfataricus [Park 2010]

pH stability:
- 5 (most stable around, decreasing faster towards lower than towards higher pH values); Burkholderia cepacia [Schlömann 1993]
- 7-7.2 (highest stability at); Rhodococcus opacus [Maltseva 1994]

Thermal stability:
- 51.5 °C (melting temperature, mutant Q35H/F38L/C123S/Y145C/E199G/S208G/G211D); Pseudomonas knackmussii [Porter 2015]
- 54.9 °C (melting temperature, mutant Q35H/F38L/Q110L/C123S/Y137C/Y145C/N154D/E199G/S208G/G211D); Pseudomonas knackmussii [Porter 2015]
- 90 °C (purified enzyme, 50% activity remaining after 50 h); Saccharolobus solfataricus [Park 2010]

Stability:
- (NH4)2SO4, 0.1-0.8 M, prevented the strong decline of activity; Rhodococcus opacus [Maltseva 1994]
- the purified enzyme shows high stability against denaturing agents, including various detergents, urea, and organic solvents; Saccharolobus solfataricus [Park 2010]

Storage:
- -20°C, 5 months, specific activity decreases from 217 to 65 U/mg; Burkholderia cepacia [Schlömann 1993]
- 20°C, sodium succinate, pH 5, perfectly stable during incubation overnight; Burkholderia cepacia [Schlömann 1993]
- 4°C, 20 mM Tris-HCl, pH 7.4, 10 micromol dithiothreitol, stable for over 6 months; Pseudomonas knackmussii [Ngai 1987]
- 4°C, 50 mM Tris-HCl, pH 7.2, 0.1 mM dithiothreitol, 0.5 M (NH4)2SO4, stable for over 3 months; Rhodococcus opacus [Maltseva 1994]
- 4°C, converted to microcrystals, ammonium sulfate to 30% saturation, stable for more than 1 year; Pseudomonas knackmussii [Ngai 1987, Ollis 1985]

References:
[Schmidt 1980] Schmidt, E.; Knackmuss, H.J. Chemical structure and biodegradability of halogenated aromatic compounds. Conversion of chlorinated muconic acids into maleoylacetic acid (1980), Biochem. J., 192, 339-347.
[Eulberg 1998] Eulberg, D.; Kourbatova, E.M.; Golovleva, L.A.; Schlömann, M. Evolutionary relationship between chlorocatechol catabolic enzymes from Rhodococcus opacus 1CP and their counterparts in proteobacteria: sequence divergence and functional convergence (1998), J. Bacteriol., 180, 1082-1094.
[Ngai 1987] Ngai, K.L.; Schlömann, M.; Knackmuss, H.J.; Ornston, L.N. Dienelactone hydrolase from Pseudomonas sp. strain B13 (1987), J. Bacteriol., 169, 699-703.
[Ollis 1985] Ollis, D.L.; Ngai, K.L. Crystallization and preliminary x-ray crystallographic data of dienelactone hydrolase from Pseudomonas sp. B13 (1985), J. Biol. Chem., 260, 9818-9819.
[Bruckmann 1998] Bruckmann, M.; Blasco, R.; Timmis, K.N.; Pieper, D.H. Detoxification of protoanemonin by dienelactone hydrolase (1998), J. Bacteriol., 180, 400-402.
[Pathak 1990] Pathak, D.; Ollis, D. Refined structure of dienelactone hydrolase at 1.8 A (1990), J. Mol. Biol., 214, 497-525.
[Pathak 1991] Pathak, D.; Ashley, G.; Ollis, D. Thiol protease-like active site found in the enzyme dienelactone hydrolase: localization using biochemical, genetic, and structural tools (1991), Proteins Struct. Funct. Genet., 9, 267-279.
[Cheah 1993a] Cheah, E.; Austin, C.; Ashley, G.W.; Ollis, D. Substrate-induced activation of dienelactone hydrolase: an enzyme with a naturally occurring Cys-His-Asp triad (1993), Protein Eng., 6, 575-583.
[Cheah 1993b] Cheah, E.; Ashley, G.W.; Gary, J.; Ollis, D. Catalysis by dienelactone hydrolase: a variation on the protease mechanism (1993), Proteins Struct. Funct. Genet., 16, 64-78.
[Beveridge 1995] Beveridge, A.J.; Ollis, D.L. A theoretical study of substrate-induced activation of dienelactone hydrolase (1995), Protein Eng., 8, 135-142.
[Schlömann 1993] Schlömann, M; Ngai, K.L.; Ornston, L.N.; Knackmuss, H.J. Dienelactone hydrolase from Pseudomonas cepacia (1993), J. Bacteriol., 175, 2994-3001.
[Schlömann 1990] Schlömann, M.; Schmidt, E.; Knackmuss, H.J. Different types of dienelactone hydrolase in 4-fluorobenzoate-utilizing bacteria (1990), J. Bacteriol., 172, 5112-5118.
[Maltseva 1994] Maltseva, O.V.; Solyanikova, I.P.; Golovleva, L.A.; Schlömann, M.; Knackmuss, H.J. Dienelactone hydrolase from Rhodococcus erythropolis 1 CP: purification and properties (1994), Arch. Microbiol., 162, 368-374.
[Frantz 1987] Frantz, B.; Ngai, K.L.; Chatterjee, D.K.; Ornston, L.N.; Chakrabarty, A.M. Nucleotide sequence and expression of clcD, a plasmid-borne dienelactone hydrolase gene from Pseudomonas sp. strain B13 (1987), J. Bacteriol., 169, 704-709.
[Pathak 1988] Pathak, D.; Ngai, K.L.; Ollis, D. X-ray crystallographic structure of dienelactone hydrolase at 2.8 A (1988), J. Mol. Biol., 204, 435-445.
[Schlmann 1994] Schlmann, M. Evolution of chlorocatechol catabolic pathways. Conclusions to be drawn from comparisons of lactone hydrolases (1994), Biodegradation, 5, 301-321.
[Perez-Pantoja 2000] Perez-Pantoja, D.; Guzman, L.; Manzano, M.; Pieper, D.H.; Gonzalez, B. Role of tfdC(I)D(I)E(I)F(I) and tfdD(II)C(II)E(II)F(II) gene modules in catabolism of 3-chlorobenzoate by Ralstonia eutropha JMP134(pJP4) (2000), Appl. Environ. Microbiol., 66, 1602-1608.
[Walker 2000] Walker, I.; Easton, C.J.; Ollis, D.L. Site-directed mutagenesis of dienelactone hydrolase produces dienelactone isomerase (2000), Chem. Commun. (Camb.), 2000, 671-672.
[Pollmann 2002] Pollmann, K.; Kaschabek, S.; Wray, V.; Reineke, W.; Pieper, D.H. Metabolism of dichloromethylcatechols as central intermediates in the degradation of dichlorotoluenes by Ralstonia sp. strain PS12 (2002), J. Bacteriol., 184, 5261-5274.
[Nikodem 2003] Nikodem, P.; Hecht, V.; Schlomann, M.; Pieper, D.H. New bacterial pathway for 4- and 5-chlorosalicylate degradation via 4-chlorocatechol and maleylacetate in Pseudomonas sp. strain MT1 (2003), J. Bacteriol., 185, 6790-6800.
[Kim 2005] Kim, H.K.; Liu, J.W.; Carr, P.D.; Ollis, D.L. Following directed evolution with crystallography: structural changes observed in changing the substrate specificity of dienelactone hydrolase (2005), Acta Crystallogr. Sect. D, 61, 920-931.
[Camara 2008] Camara, B.; Marin, M.; Schloemann, M.; Hecht, H.J.; Junca, H.; Pieper, D.H. trans-Dienelactone hydrolase from Pseudomonas reinekei MT1, a novel zinc-dependent hydrolase (2008), Biochem. Biophys. Res. Commun., 376, 423-428.
[Blasco 2008] Blasco, R.; Ramos, J.L.; Wittich, R.M. Pseudomonas aeruginosa strain RW41 mineralizes 4-chlorobenzenesulfonate, the major polar by-product from DDT manufacturing (2008), Environ. Microbiol., 10, 1591-1600.
[Marin 2009] Marin, M.; Pieper, D.H. Novel metal-binding site of Pseudomonas reinekei MT1 trans-dienelactone hydrolase (2009), Biochem. Biophys. Res. Commun., 390, 1345-1348.
[Ishizuka 2010] Ishizuka, T.; Fujimori, I.; Kato, M.; Noji-Sakikawa, C.; Saito, M.; Yoshigae, Y.; Kubota, K.; Kurihara, A.; Izumi, T.; Ikeda, T.; Okazaki, O. Human carboxymethylenebutenolidase as a bioactivating hydrolase of olmesartan medoxomil in liver and intestine (2010), J. Biol. Chem., 285, 11892-11902.
[Park 2010] Park, Y.J.; Yoon, S.J.; Lee, H.B. A novel dienelactone hydrolase from the thermoacidophilic archaeon Sulfolobus solfataricus P1: purification, characterization, and expression (2010), Biochim. Biophys. Acta, 1800, 1164-1172.
[Ishizuka 2013a] Ishizuka, T.; Rozehnal, V.; Fischer, T.; Kato, A.; Endo, S.; Yoshigae, Y.; Kurihara, A.; Izumi, T. Interindividual variability of carboxymethylenebutenolidase homolog, a novel olmesartan medoxomil hydrolase, in the human liver and intestine (2013), Drug Metab. Dispos., 41, 1156-1162.
[Ishizuka 2013b] Ishizuka, T.; Yoshigae, Y.; Murayama, N.; Izumi, T. Different hydrolases involved in bioactivation of prodrug-type angiotensin receptor blockers: carboxymethylenebutenolidase and carboxylesterase 1 (2013), Drug Metab. Dispos., 41, 1888-1895.
[Porter 2015] Porter, J.L.; Collyer, C.A.; Ollis, D.L. Compensatory stabilizing role of surface mutations during the directed evolution of dienelactone hydrolase for enhanced activity (2015), Protein J., 34, 82-89 .